Possible Homo sapiens genes, matched automatically to the figure's text: TXNIP, NLRP3, RPE

Caption: A potential role for TXNIP in HG-mediated RPE dysfunction. Diabetes and hyperglycemia upregulates TXNIP and causes cellular ROS/RNS stress, mitochondrial dysfunction, mitophagic flux, lysosome enlargement/destabilization, inflammation and RPE dysfunction. Released lysosomal enzymes may degrade mitochondrial membrane proteins and a vicious cycle of mitochondria–lysosome pathway dysfunction may be established. TXNIP knockdown or mitochondrial targeted antioxidants may prevent several deleterious effects of high glucose and TXNIP on RPE in DR.
Paper: TXNIP mediates high glucose-induced mitophagic flux and lysosome enlargement in human retinal pigment epithelial cells. Takhellambam S. Devi, et al. Biol Open. 2019 Apr 15;8(4):bio038521. PMC6503994, F8
Pathway figure: Potential role for TXNIP in HG-mediated RPE dysfunction
